Glycan: IV3SO4GlcA-nLc4-Cer
KEGG glycan G00294
Also called: LK1; (Gal)2 (Glc)1 (GlcA)1 (GlcNAc)1 (S)1 (Cer)1

## Properties
* Mass: 945.8 (Cer)
* Composition: (Gal)2 (Glc)1 (GlcA)1 (GlcNAc)1 (S)1 (Cer)1

## Classification
* Glycan epitopes [br08111.html]

## Cross-references
* CCSD
* :
* 753
* 754
* 7405
* 9400
* 11582
* 11603
* 11617
* 11881
* 11989
* 14758
* 14915
* 17027
* 17385
* 18169
* 19223
* 19224
* 20331
* 22179
* 22188
* 22192
* 22196
* 22202
* 25518
* 25919
* 25920
* 26850
* 28506
* 28560
* 33187
* 35286
* 35440
* 35519
* 35638
* 35984
* 36224
* 37245
* 37271
* 37649
* 38293
* 42774
* 43803
* 45261
* 45716
* 46394
* 46436
* 46663
* 48179
* 48906
* 48912
* 50149
* GlyTouCan:
* G39133HC
* JCGGDB:
* JCGG-STR002718
